Organism: Homo sapiens

Regulation collected from pathway and interaction resources:
- Signalling regulators without a cited paper, each activates [this gene product]: FLT4, INPP5A, MAPK1, PIK3CA, PIP5K1A, PLCB1, PLCG1, PTEN [Cui2007, Wang]
- SP1 (Transcription factor Sp1) induces transcription of [this gene product] [ExTRI, TRRUST, DoRothEA confidence D; PMID 23443536]
- Binding partners, no direction known: PLCD1 [Cui2007, Wang]; TLN1 [Cui2007, Wang]; TRIM54 [HuRI, IntAct; PMID 25416956, 32296183]; TUB [Cui2007, Wang]; VCL [Cui2007, Wang]

Intercellular roles and location: intracellular, receptor, transmembrane

Target: INPP5J
Identifier: Q15735
Protein name: Phosphatidylinositol 4,5-bisphosphate 5-phosphatase A